AMP biosynthesis via de novo pathway in Symbiobacterium thermophilum (strain DSM 24528 / JCM 14929 / IAM 14863 / T)

Class: Purine metabolism

Sub-pathway: AMP from IMP
Step 1 of 2: Adenylosuccinate synthetase, gene purA (STH3314), UniProt Q67J55, EC 6.3.4.4
  IMP + L-aspartate + GTP = N(6)-(1,2-dicarboxyethyl)-AMP + GDP + phosphate + 2 H(+) [RHEA:15753]
  Cofactors: Mg(2+)
  Location: Cytoplasm
  Function: Plays an important role in the de novo pathway of purine nucleotide biosynthesis. Catalyzes the first committed step in the biosynthesis of AMP from IMP.
  Evidence for the pathway: by sequence model
